Chronic low‐grade inflammation in heart failure with preserved ejection fraction
Chronic low‐grade inflammation in heart failure with preserved ejection fraction. Thassio Mesquita, et al. Aging Cell. 2021 Sep;20(9):e13453. PMC8441359, F2

NLRP3 inflammasome priming and activation. The priming signaling occurs by the activation of cytokines, damage‐associated molecular patterns (DAMPs), or pathogen‐associated molecular patterns (PAMPs), leading to the transcriptional activity of nuclear factor (NF)‐κB and upregulation of inflammasome components and cytokines (IL‐1β and IL‐18). Priming signals activate a complex cascade of events including potassium (K+) efflux, endoplasmic reticulum, and mitochondrial stress (Activation signaling). Activation of the NLRP3 inflammasome complex involves NLRP3 oligomerization, ASC polymerization, and recruitment of pro‐caspase‐1. Active NLRP3 inflammasome complex and pro‐caspase‐1 cleave pro‐IL‐1β and pro‐IL‐18 into the active forms, IL‐1β and pro‐IL‐18. Gasdermin D (GSDMD) is also cleaved (GSDMDNterm) forming pores and inducing pyroptosis. Cleavage of GSDMD also occurs via the non‐canonical pyroptosis pathway upon activation of caspases‐4/‐5/‐11 by cytosolic lipopolysaccharide (LPS). ASC, apoptosis‐associated speck‐like protein containing a CARD; GSDMDNterm, GSDMD amino‐terminal cell death domain; IFN, interferon; IFNR, interferon α/β receptor; IL‐1R1, interleukin‐1 receptor type 1; IL‐1β, interleukin 1β; NLRP3, NACHT, LRR, and PYD domains‐containing protein 3; ROS, reactive oxygen species; TLR, Toll‐like receptor; TNF, tumor necrosis factor; TNFR, tumor necrosis factor receptor. This figure was created in part with modified Servier Medical Art templates

Text mining of the figure suggests these Homo sapiens genes: TNF, NLRP3, IL1B, IL1R1, IFNR, GSDMD
